baicalin-beta-D-glucuronidase
EC 3.2.1.167
Class: Hydrolases > Glycosylases > Glycosidases, i.e. enzymes that hydrolyse O- and S-glycosyl compounds
Systematic name: 5,6,7-trihydroxyflavone-7-O-beta-D-glucupyranosiduronate glucuronosylhydrolase
Also called: baicalinase

[Reaction]
* baicalin + H2O = baicalein + D-glucuronate

[Reactions in KEGG]
* Baicalin + H2O <=> Baicalein + D-Glucuronate (R09533)

[Substrates]
* baicalin; H2O

[Products]
* baicalein; D-glucuronate

[Comment]
* The enzyme also hydrolyses wogonin 7-O-beta-D-glucuronide and oroxylin 7-O-beta-D-glucuronide with lower efficiency [4]. Neglegible activity with p-nitrophenyl-beta-D-glucuronide [2].

[Orthologs]
* baicalin-beta-D-glucuronidase (SGUS, K20833)

[History]
* EC 3.2.1.167 created 2011

[References]
* Ikegami F et al. Purification and properties of a plant beta-D-glucuronidase form Scutellaria root. Biol Pharm Bull 18:1531-4 (1995) PMID:8593473
* Zhang C et al. Purification and characterization of baicalin-beta-D-glucuronidase hydrolyzing baicalin to baicalein from fresh roots of Scutellaria viscidula Bge. Proc Biochem 40:1911-1915 (2005)
* Sasaki K et al. Molecular characterization of a novel beta-glucuronidase from Scutellaria baicalensis georgi. J Biol Chem 275:27466-72 (2000) PMID:10858442
* Morimoto S et al. Purification and characterization of flavone-specific beta-glucuronidase from callus cultures of Scutellaria baicalensis Georgi. Planta 195:535-540 (1995)
